L-lysine biosynthesis via DAP pathway in Streptococcus pneumoniae serotype 4 (strain ATCC BAA-334 / TIGR4)

Class: Amino-acid biosynthesis

Sub-pathway: (S)-tetrahydrodipicolinate from L-aspartate
Step 3 of 4: 4-hydroxy-tetrahydrodipicolinate synthase, gene dapA (SP_1014), UniProt Q97R25, EC 4.3.3.7
  L-aspartate 4-semialdehyde + pyruvate = (2S,4S)-4-hydroxy-2,3,4,5-tetrahydrodipicolinate + H2O + H(+) [RHEA:34171]
  Location: Cytoplasm
  Function: Catalyzes the condensation of (S)-aspartate-beta-semialdehyde [(S)-ASA] and pyruvate to 4-hydroxy-tetrahydrodipicolinate (HTPA).
  Evidence for the pathway: by sequence model
Step 4 of 4: 4-hydroxy-tetrahydrodipicolinate reductase, gene dapB (SP_1555), UniProt P63895, EC 1.17.1.8
  (S)-2,3,4,5-tetrahydrodipicolinate + NAD(+) + H2O = (2S,4S)-4-hydroxy-2,3,4,5-tetrahydrodipicolinate + NADH + H(+) [RHEA:35323]
  (S)-2,3,4,5-tetrahydrodipicolinate + NADP(+) + H2O = (2S,4S)-4-hydroxy-2,3,4,5-tetrahydrodipicolinate + NADPH + H(+) [RHEA:35331]
  Location: Cytoplasm
  Function: Catalyzes the conversion of 4-hydroxy-tetrahydrodipicolinate (HTPA) to tetrahydrodipicolinate.
  Evidence for the pathway: by sequence model

Sub-pathway: LL-2,6-diaminopimelate from (S)-tetrahydrodipicolinate (acetylase route)
Step 1 of 3: 2,3,4,5-tetrahydropyridine-2,6-dicarboxylate N-acetyltransferase, gene dapH (SP_2097), UniProt Q97NE6, EC 2.3.1.89
  (S)-2,3,4,5-tetrahydrodipicolinate + acetyl-CoA + H2O = L-2-acetamido-6-oxoheptanedioate + CoA [RHEA:13085]
  Evidence for the pathway: by sequence model
Step 3 of 3: N-acetyldiaminopimelate deacetylase, gene SP_2096, UniProt Q97NE7, EC 3.5.1.47
  N-acetyl-(2S,6S)-2,6-diaminopimelate + H2O = (2S,6S)-2,6-diaminopimelate + acetate [RHEA:20405]
  Function: Catalyzes the conversion of N-acetyl-diaminopimelate to diaminopimelate and acetate.
  Evidence for the pathway: by sequence model
